Dus3l: innate immunity interactions
Curated in InnateDB. Organism: Mus musculus.

Tal1 interacts with Dus3l (physical association; Dus3l dna). chromatin immunoprecipitation assay, hematopoietic progenitor cell, hematopoietic cell line, PMID 19346495